Reaction: hydrogencarbonate [side 1] + Pitavastatin [side 2] = hydrogencarbonate [side 2] + Pitavastatin [side 1]
Mass and charge balanced. Transport between compartments.
Compounds:
- hydrogencarbonate (MNXM1094693; chebi:17544), CHO3, charge -1, SMILES [H]OC(=O)[O-]
- Pitavastatin (MNXM744865; biggM:ptvst), C50H46CaF2N2O8, charge 0, SMILES O=C([O-])CC(O)CC(O)/C=C/C1=C(C2CC2)N=C2C=CC=CC2=C1C1=CC=C(F)C=C1.O=C([O-])CC(O)CC(O)/C=C/C1=C(C2CC2)N=C2C=CC=CC2=C1C1=CC=C(F)C=C1.[Ca+2]

The same reaction in each source database:
- BiGG: Bicarbonate [extracellular] + Pitavastatin [cytosol] = Bicarbonate [cytosol] + Pitavastatin [extracellular]

Names: Uptake of pitavastatin by enterocytes

Source identifiers: BiGG PTVSTtu
MetaNetX MNXR162413
